MNXR106044: Resistance-Nodulation-Cell Division (RND)

Reaction: hydrogencarbonate (MNXM1094693) [side 1] + glutathione (MNXM490899) [side 1] + tauroursodeoxycholate (MNXM730341) [side 2] = hydrogencarbonate (MNXM1094693) [side 2] + glutathione (MNXM490899) [side 2] + tauroursodeoxycholate (MNXM730341) [side 1]
Mass and charge balanced. Transport between compartments.
Compounds:
- hydrogencarbonate (MNXM1094693; chebi:17544), CHO3, charge -1, SMILES [H]OC(=O)[O-]
- glutathione (MNXM490899; chebi:57925), C10H16N3O6S, charge -1, SMILES [NH3+][C@@H](CCC(=O)N[C@@H](CS)C(=O)NCC(=O)[O-])C(=O)[O-]
- tauroursodeoxycholate (MNXM730341; chebi:132028), C26H44NO6S, charge -1, SMILES C[C@H](CCC(=O)NCCS(=O)(=O)[O-])[C@H]1CC[C@H]2[C@@H]3[C@@H](O)C[C@@H]4C[C@H](O)CC[C@]4(C)[C@H]3CC[C@]12C
EC numbers: 2.A.60.1.14

The same reaction in each source database:
- BiGG r2147 (Resistance-Nodulation-Cell Division (RND)): Reduced glutathione [extracellular] + Bicarbonate [extracellular] + Tauroursodeoxycholate [cytosol] = Reduced glutathione [cytosol] + Bicarbonate [cytosol] + Tauroursodeoxycholate [extracellular]
- VMH r2147: Bicarbonate [cytosol] + Reduced glutathione [cytosol] + tauroursodeoxycholate [extracellular] => Bicarbonate [extracellular] + Reduced glutathione [extracellular] + tauroursodeoxycholate [cytosol]
